Reaction: 2-Naphthalenesulfonic acid + CYP73A1 <-> Enzyme-ligand complex (SABIO-RK)

Helianthus tuberosus: trans-cinnamate 4-monooxygenase (EC 1.14.14.91), CYP73A1 (Q04468). Source: Design of fluorescent substrates and potent inhibitors of CYP73As, P450s that catalyze 4-hydroxylation of cinnamic acid in higher plants (PMID 9398253).
  2-Naphthalenesulfonic acid + CYP73A1 => Enzyme-ligand complex; tissue tuber